Hoxa6 (MGI:MGI:96178)
Organism: Mus musculus
Type: Gene Ontology causal activity model

Annotated activities:
- Hoxa6 acts causally upstream of or within anterior/posterior pattern specification (occurs in sternum) [genetic interaction: PMID 17626057]
- Hoxa6 acts causally upstream of or within embryonic skeletal system development (results in development of T2 vertebra) [genetic interaction: PMID 17626057]
- Hoxa6 acts causally upstream of or within embryonic skeletal system development (results in development of T3 vertebra) [genetic interaction: PMID 17626057]
- Hoxa6 acts causally upstream of or within embryonic skeletal system development (results in development of T4 vertebra) [genetic interaction: PMID 17626057]
- Hoxa6 acts causally upstream of or within anterior/posterior pattern specification (occurs in T4 vertebra) [genetic interaction: PMID 17626057]
- Hoxa6 acts causally upstream of or within anterior/posterior pattern specification (occurs in T2 vertebra) [genetic interaction: PMID 17626057]
- Hoxa6 acts causally upstream of or within embryonic skeletal system development (results in development of C7 vertebra) [genetic interaction: PMID 17626057]
- Hoxa6 acts causally upstream of or within embryonic skeletal system development (results in development of T6 vertebra) [genetic interaction: PMID 17626057]
- Hoxa6 acts causally upstream of or within anterior/posterior pattern specification (occurs in rib) [genetic interaction: PMID 17626057]
- Hoxa6 acts causally upstream of or within embryonic skeletal system development (results in development of sternum) [genetic interaction: PMID 17626057]
- Hoxa6 acts causally upstream of or within anterior/posterior pattern specification (occurs in T6 vertebra) [genetic interaction: PMID 17626057]
- Hoxa6 acts causally upstream of or within anterior/posterior pattern specification (occurs in T5 vertebra) [genetic interaction: PMID 17626057]
- Hoxa6 acts causally upstream of or within anterior/posterior pattern specification (occurs in T1 vertebra) [genetic interaction: PMID 17626057]
- Hoxa6 acts causally upstream of or within embryonic skeletal system development (results in development of C6 vertebra) [genetic interaction: PMID 17626057]
- Hoxa6 acts causally upstream of or within anterior/posterior pattern specification (occurs in cervical vertebra) [mutant phenotype: PMID 7918106]
- Hoxa6 acts causally upstream of or within embryonic skeletal system development (results in development of T1 vertebra) [genetic interaction: PMID 17626057]
- Hoxa6 acts causally upstream of or within embryonic skeletal system development (results in development of T5 vertebra) [genetic interaction: PMID 17626057]
- Hoxa6 acts causally upstream of or within anterior/posterior pattern specification (occurs in C7 vertebra) [genetic interaction: PMID 17626057]
- Hoxa6 acts causally upstream of or within embryonic skeletal system development (results in development of rib) [genetic interaction: PMID 17626057]
- Hoxa6 acts causally upstream of or within anterior/posterior pattern specification (occurs in C6 vertebra) [genetic interaction: PMID 17626057]
- Hoxa6 acts causally upstream of or within anterior/posterior pattern specification (occurs in T3 vertebra) [genetic interaction: PMID 17626057]